Organism: Deinococcus deserti (strain DSM 17065 / CIP 109153 / LMG 22923 / VCD115)

Member: Glycogen synthase, gene glgA (Deide_17340), UniProt C1CWY8, EC 2.4.1.21
  [(1->4)-alpha-D-glucosyl](n) + ADP-alpha-D-glucose = [(1->4)-alpha-D-glucosyl](n+1) + ADP + H(+) [RHEA:18189]
  Function: Synthesizes alpha-1,4-glucan chains using ADP-glucose.
  Evidence for the pathway: by sequence model
Member: Glucose-1-phosphate adenylyltransferase, gene glgC (Deide_11310), UniProt C1CV18, EC 2.7.7.27
  alpha-D-glucose 1-phosphate + ATP + H(+) = ADP-alpha-D-glucose + diphosphate [RHEA:12120]
  Evidence for the pathway: by sequence model

Pathway: glycogen biosynthesis (glycan biosynthesis) in Deinococcus deserti (strain DSM 17065 / CIP 109153 / LMG 22923 / VCD115).
